Equation: dermatan 4'-sulfate + n 3'-phosphoadenylyl sulfate = dermatan 4',6'-bissulfate + n adenosine 3',5'-bisphosphate + n H(+)
Left side:
- dermatan 4'-sulfate: POLYMER:9965; formula H2O(C14H19NO14S)n, charge (0)(-2)n; polymer of CHEBI:58465
- n x 3'-phosphoadenylyl sulfate [3'-phosphonato-5'-adenylyl sulfate(4−)]: CHEBI:58339; formula C10H11N5O13P2S, charge -4; SMILES Nc1ncnc2c1ncn2[C@@H]1O[C@H](COP(=O)([O-])OS(=O)(=O)[O-])[C@@H](OP(=O)([O-])[O-])[C@H]1O
Right side:
- dermatan 4',6'-bissulfate: POLYMER:13850; formula H2O(C14H18NO17S2)n, charge (0)(-3)n; polymer of CHEBI:138121
- n x adenosine 3',5'-bisphosphate [adenosine 3',5'-bismonophosphate(4−)]: CHEBI:58343; formula C10H11N5O10P2, charge -4; SMILES Nc1ncnc2c1ncn2[C@@H]1O[C@H](COP(=O)([O-])[O-])[C@@H](OP(=O)([O-])[O-])[C@H]1O
- n x H(+) [hydron]: CHEBI:15378; formula H, charge 1; SMILES [H+]
Status: approved, chemically balanced.

Enzymes curated in Swiss-Prot (4 proteins, 4 organisms):
- Homo sapiens (Human): CHST15 (Q7LFX5; experimental; PMID:12874280)
- Mus musculus (Mouse): Chst15 (Q91XQ5)
- Nototodarus sloanii (Wellington flying squid) (Ommastrephes sloanei): GALNAC4S6ST (Q8WTN9)
- Rattus norvegicus (Rat): Chst15 (Q8CHI9)

Literature: PMID:11572857, PMID:10871629

Enzyme classification: EC 2.8.2.33, N-acetylgalactosamine 4-sulfate 6-O-sulfotransferase
Gene Ontology function: GO:0050659 N-acetylgalactosamine 4-sulfate 6-O-sulfotransferase activity
Cross-references: MetaCyc RXN-7953; KEGG R10868
Rhea entry RHEA:54304.
